FCGR1A: pathway-derived functional interactions
Reactome functional interaction network. Organism: Homo sapiens.

- FCGR1A acts on [catalysis, same complex, shared input] PLCG1, PLCG2, VAV1, VAV2, VAV3.
- FCGR1A acts on [catalysis] RAC1.
- FCGR1A acts on and is acted on by [catalysis, same complex, shared input] CD247, CD3G, IGHG1, IGHG2, IGHG3, IGHG4, IGHV, IGHV1-2, IGHV1-46, IGHV1-69, IGHV2-5, IGHV2-70, IGHV3-11, IGHV3-13, IGHV3-23, IGHV3-30, IGHV3-33, IGHV3-48, IGHV3-53, IGHV3-7, IGHV3-9, IGHV4-34, IGHV4-39, IGHV4-59, IGHV7-81, IGKC, IGKV1-12, IGKV1-16, IGKV1-17, IGKV1-33, IGKV1-39, IGKV1-5, IGKV1D-12, IGKV1D-16, IGKV2-29, IGKV2-30, IGKV2D-28, IGKV2D-30, IGKV2D-40, IGKV3-11, IGKV3-15, IGKV3-20, IGKV3D-20, IGKV4-1, IGKV5-2, IGLC1, IGLC2, IGLC3, IGLC6, IGLC7, IGLV, IGLV1-40, IGLV1-44, IGLV1-47, IGLV1-51, IGLV2-11, IGLV2-14, IGLV2-23, IGLV2-8, IGLV3-1, IGLV3-19, IGLV3-21, IGLV3-25, IGLV3-27, IGLV6-57, IGLV7-43, SYK, V1-11, V1-13, V1-16, V1-20, V1-3, V1-5, V1-7, V1-9, V2-11, V2-15, V2-17, V2-19, V2-8, V3-2, V3-3, V3-4, V4-1, V4-2, V4-6, V5-1, V5-4, V5-6.
- FCGR1A acts on and is acted on by [catalysis, shared input] FCGR2A, FCGR3A.
- FCGR1A is acted on by [catalysis] FGR, FYN, HCK, LYN, SRC, YES1.
- FCGR1A is acted on by [expression control] SPI1, STAT1, STAT3.
- FCGR1A is functionally linked, without direction, to [same complex, shared input] CRK, DOCK1, ELMO1, ELMO2, NCR3LG1, PIK3CA, PIK3CB, PIK3R1, PIK3R2.
- FCGR1A is functionally linked, without direction, to [same complex] NCR1, NCR3.
- FCGR1A is functionally linked, without direction, to [shared input] ACTR2, ACTR3, ARPC1A, ARPC1B, ARPC2, ARPC3, ARPC4, ARPC5, MYH2, MYO1C.